# bmo-miR-13b-3p

Organism: Bombyx mori
Source: miRTarBase
Content: experimentally tested microRNA to target interactions; genes are those of the organism named

Repressed targets with strong evidence (1):
- Fng (fringe): Luciferase reporter assay, qRT-PCR, Western blot; PMID 26037405
